One subsystem of Kluyveromyces_marxianus-GEM, a genome-scale metabolic model of Kluyveromyces marxianus: 10 reactions and 13 genes.

- D-glucose 1-phosphate + H+ + UTP → diphosphate + UDP-D-glucose in the cytoplasm. UTP:alpha-D-glucose-1-phosphate uridylyltransferase (EC 2.7.7.9), encoded by UGP1.
- NAD + xylitol ⇌ D-xylulose + H+ + NADH in the cytoplasm. Xylitol:NAD+ 2-oxidoreductase (D-xylulose-forming) (EC 1.1.1.9), encoded by XYL2.
- ATP + D-xylulose → ADP + D-xylulose 5-phosphate + H+ in the cytoplasm. ATP:D-xylulose 5-phosphotransferase (EC 2.7.1.17), encoded by XKS1.
- NAD + ribitol ⇌ D-ribulose + H+ + NADH in the cytoplasm. Ribitol:NAD+ 2-oxidoreductase (EC 1.1.1.56), encoded by sdh.
- ATP + D-ribulose → ADP + D-ribulose 5-phosphate + H+ in the cytoplasm. ATP:D-xylulose 5-phosphotransferase (EC 2.7.1.17), encoded by KLMA_40133.
- H+ + L-arabinose + NADPH → L-arabinitol + NADP(+) in the cytoplasm. L-Arabitol:NADP+ 1-oxidoreductase (EC 1.1.1.21), encoded by ARA1 or ARA2.
- L-arabinitol + NAD ⇌ H+ + L-xylulose + NADH in the cytoplasm. L-arabinitol:NAD+ 4-oxidoreductase (L-xylulose-forming) (EC 1.1.1.12), encoded by XYL2.
- NAD + xylitol ⇌ H+ + L-xylulose + NADH in the cytoplasm. xylitol:NAD oxidoreductase (EC 1.1.1.15), encoded by XYL2.
- 2,5-dioxopentanoate + H2O + NADP(+) ⇌ 2-oxoglutarate + 2 H+ + NADPH in the cytoplasm. 2,5-dioxopentanoate:NADP+ 5-oxidoreductase (EC 1.2.1.3, 1.2.1.26), encoded by ALD2 or ALD4 or ALD5 or ALD6 or aldA.
- NADP(+) + xylitol ⇌ D-xylose + H+ + NADPH in the cytoplasm. Xylitol:NADP+ oxidoreductase (EC 1.1.1.21), encoded by XYL1.

Genes: ALD2, ALD4, ALD5, ALD6, aldA, UGP1, XYL1, XKS1, XYL2, sdh, ARA1, ARA2, KLMA_40133

Subsystem: Pentose and glucuronate interconversions